YER159C-A (SGD:S000007403)
GO-CAM causal activity model. Organism: Saccharomyces cerevisiae S288C.

Annotated activities:
- YER159C-A has RNA binding [PMID 9582191]
- YER159C-A acts in retrotransposition [PMID 9582191]
Other statements:
- YER159C-A (located in retrotransposon nucleocapsid) [PMID 9582191]